Ortholog: COP9 signalosome complex subunit 7
KEGG ortholog K12180
Symbol: COPS7, CSN7

## Functional classification
- KEGG Orthology (KO) > Brite Hierarchies > Protein families: genetic information processing > Ubiquitin system
- Ubiquitin system > Deubiquitinating enzyme (DUB) > UBL-specific proteases (ULPs) > COP9 signalosome (CSN) complex

## Genes in model organisms
- Homo sapiens (human): COPS7A, COPS7B
- Mus musculus (house mouse): Cops7a, Cops7b
- Drosophila melanogaster (fruit fly): CSN7
- Arabidopsis thaliana (thale cress): FUS5
- Rattus norvegicus (rat): Cops7a, Cops7b
- Danio rerio (zebrafish): cops7a
- Oryza sativa japonica (Japanese rice): 4343271

## References
- Groisman R et al. The ubiquitin ligase activity in the DDB2 and CSA complexes is differentially regulated by the COP9 signalosome in response to DNA damage. Cell 113:357-67 (2003) doi:10.1016/S0092-8674(03)00316-7
